IRGM promotes autophagy-dependent degradation of RIPosomes (NOD1, NOD2 and RIPK2) (Human)
GO-CAM causal activity model. Organism: Homo sapiens.

Steps, upstream to downstream:
1. protein-macromolecule adaptor activity, enabled by IRGM [direct assay: PMID 36221902]
   input: SQSTM1 [PMID 36221902]; RIPK2 [PMID 36221902]
   occurs in: autophagosome membrane [PMID 30612879]
   part of: negative regulation of defense response to virus (part of negative regulation of canonical NF-kappaB signal transduction) [PMID 36221902]
   directly positively regulates (+) step 2 (SQSTM1 ubiquitin-modified protein reader activity) [direct assay: PMID 36221902]

2. ubiquitin-modified protein reader activity, enabled by SQSTM1 [direct assay: PMID 36221902]
   input: RIPK2 [PMID 36221902]
   occurs in: autophagosome [PMID 30612879]
   part of: protein targeting to vacuole involved in autophagy [PMID 36221902]
   directly positively regulates (+) step 3 (SQSTM1 protein-macromolecule adaptor activity) [direct assay: PMID 36221902]

3. protein-macromolecule adaptor activity, enabled by SQSTM1 [direct assay: PMID 36221902]
   input: RIPK2 [PMID 36221902]
   occurs in: autophagosome [PMID 30612879]
   part of: protein targeting to vacuole involved in autophagy (part of macroautophagy (part of protein catabolic process)) [PMID 36221902]

4. protein-macromolecule adaptor activity, enabled by IRGM [direct assay: PMID 36221902]
   input: SQSTM1 [PMID 36221902]; NOD1 [PMID 36221902]
   occurs in: autophagosome membrane [PMID 30612879]
   part of: negative regulation of defense response to virus (part of negative regulation of canonical NF-kappaB signal transduction) [PMID 36221902]
   directly positively regulates (+) step 5 (SQSTM1 protein-macromolecule adaptor activity) [direct assay: PMID 36221902]

5. protein-macromolecule adaptor activity, enabled by SQSTM1 [direct assay: PMID 36221902]
   input: NOD1 [PMID 36221902]
   occurs in: autophagosome [PMID 30612879]
   part of: protein targeting to vacuole involved in autophagy (part of macroautophagy (part of protein catabolic process)) [PMID 36221902]

6. protein-macromolecule adaptor activity, enabled by IRGM [direct assay: PMID 36221902]
   input: SQSTM1 [PMID 36221902]; NOD2 [PMID 36221902]
   occurs in: autophagosome membrane [PMID 30612879]
   part of: negative regulation of defense response to virus (part of negative regulation of canonical NF-kappaB signal transduction) [PMID 36221902]
   directly positively regulates (+) step 8 (SQSTM1 protein-macromolecule adaptor activity) [direct assay: PMID 36221902]

7. protein-cysteine S-palmitoyltransferase activity, enabled by ZDHHC5 [direct assay: PMID 31649195]
   input: NOD2 [PMID 31649195]
   occurs in: plasma membrane [PMID 31649195]
   part of: protein localization to plasma membrane [PMID 35066577]
   indirectly negatively regulates (-) step 8 (SQSTM1 protein-macromolecule adaptor activity) [direct assay: PMID 31649195]

8. protein-macromolecule adaptor activity, enabled by SQSTM1 [direct assay: PMID 36221902]
   input: NOD2 [PMID 36221902]
   occurs in: autophagosome [PMID 30612879]
   part of: protein targeting to vacuole involved in autophagy (part of macroautophagy (part of protein catabolic process)) [PMID 36221902]

Gene products: IRGM, NOD1, NOD2, RIPK2, SQSTM1, ZDHHC5